Ortholog: serine/threonine-protein kinase 31
KEGG ortholog K16316
Symbol: STK31, TDRD8
EC: 2.7.11.1

Functional classification:
  KEGG Orthology (KO) > Brite Hierarchies > Protein families: metabolism > Protein kinases
  Enzymes > 2. Transferases > 2.7  Transferring phosphorus-containing groups > 2.7.11  Protein-serine/threonine kinases > 2.7.11.1  non-specific serine/threonine protein kinase
  Protein kinases > Serine/threonine kinases: Other > Other

Genes in model organisms:
  Homo sapiens (human): STK31
  Mus musculus (house mouse): Stk31
  Rattus norvegicus (rat): Stk31
  Danio rerio (zebrafish): stk31

References:
  Bao J et al. STK31(TDRD8) is dynamically regulated throughout mouse spermatogenesis and interacts with MIWI protein. Histochem Cell Biol 137:377-89 (2012) doi:10.1007/s00418-011-0897-9
